nicotine biosynthesis (MetaCyc pathway; reactions matched in BKMS-react)

- L-aspartate oxidase (EC 1.4.3.16) [Escherichia coli K-12 nadB; Arabidopsis thaliana AO; Bacillus subtilis subsp. subtilis str. 168 nadB]: L-aspartate + O2 = iminosuccinate + H2O2
   note: iminoaspartate can either be hydrolysed (see R00357) or can be used by ec 2.5.1.72 (see R04292); natural substrates
   ids: KEGG R00481; MetaCyc L-ASPARTATE-OXID-RXN; BRENDA BR36878,BS441340
- nicotinate-nucleotide diphosphorylase (carboxylating) (EC 2.4.2.19) [Homo sapiens QPRT; Mus musculus Qprt; Saccharomyces cerevisiae S288C BNA6; Escherichia coli K-12 nadC; Arabidopsis thaliana QPT; Bacillus subtilis subsp. subtilis str. 168 nadC]: beta-nicotinate D-ribonucleotide + diphosphate + CO2 = pyridine-2,3-dicarboxylate + 5-phospho-alpha-D-ribose 1-diphosphate
   note: natural substrates
   ids: KEGG R03348; MetaCyc QUINOPRIBOTRANS-RXN; SABIO-RK 3155; BRENDA BR47506
- quinolinate synthase (EC 2.5.1.72) [Escherichia coli K-12 nadA; Arabidopsis thaliana QS; Bacillus subtilis subsp. subtilis str. 168 nadA]: glycerone phosphate + iminosuccinate = pyridine-2,3-dicarboxylate + 2 H2O + phosphate
   note: natural substrates
   ids: KEGG R04292; MetaCyc QUINOLINATE-SYNTHA-RXN; BRENDA BR48966
- NMN nucleosidase (EC 3.2.2.14);  (EC 3.2.2.M4): nicotinic acid mononucleotide + H2O = nicotinic acid + ribose 5-phosphate
   note: natural substrates, nucleotide
   ids: MetaCyc RXN-8444; BRENDA BS115941
- no enzyme assigned: H+ + nicotinate + NADPH = 3,6-dihydronicotinate + NADP+
   note: natural substrates
   ids: MetaCyc RXN-13057
- no enzyme assigned: 1,2-dihydropyrimidine + 1-methylpyrrolinium = 3,6-dihydronicotine + H+
   note: natural substrates
   ids: MetaCyc RXN-13059
-  (EC 1.14.14): (S)-nicotine + reduced [NADPH-hemoprotein reductase] + dioxygen = (S)-nornicotine + oxidized [NADPH-hemoprotein reductase] + H2O + formaldehyde
   note: This is a hypothetical reaction. While it has been shown that the demethylatioin of |FRAME: NICOTINE| is catalyzed by a P450 enzyme, the fate of the methyl group is not known. This reaction was drafted based on the only P450 methylase that has been characterized to date, |FRAME: EC-1.14.14.154|.; natural substrates, generic, protein
   ids: MetaCyc RXN-8248
- no enzyme assigned: 3,6-dihydronicotinate + H+ = 1,2-dihydropyrimidine + CO2
   note: natural substrates
   ids: MetaCyc RXN-13058
-  (EC 1.1.1): 3,6-dihydronicotine + NADP+ = (S)-nicotine + NADPH + H+
   note: natural substrates
   ids: MetaCyc RXN-13060
Gene names in square brackets are Swiss-Prot proteins with that EC number.